Biosynthesis of emindole DA in  Aspergillus desertorum CBS 653.73

Organism:  Aspergillus desertorum CBS 653.73 (NCBI taxon 1810909)
Biosynthetic class: terpene, Diterpene (precursor GGPP; prenyltransferases desG; synthases desB)
Locus: BK062751, positions 1-39206. Evidence linking the locus to the compound: Heterologous expression [doi:10.1021/jacs.2c11170]
Annotation: completeness partial, quality high, entry retired (validation failed).

Compounds
emindole DA: C28H39NO, 405.3000 Da; class Atypical terpenoid, Diterpenoid; moieties indole, diterpene; SMILES C=C1[C@H](CC2=CNC3=C2C=CC=C3)[C@](CC[C@H](O)[C@@]4(C)CC/C=C(C)\C)(C)[C@@]4([H])CC1; structure evidence: NMR [doi:10.1021/jacs.2c11170]

Annotated genes
desC: indole prenyltransferase
desB: terpene cyclase, indole diterpene cyclase
desM: FAD-dependent monooxygenase, epoxidase
desA: integral membrane protein
desG: geranylgeranyl pyrophosphate synthase

Enzyme order: desG -> desC -> desM -> desB => emindole DA (C=C1[C@H](CC2=CNC3=C2C=CC=C3)[C@](CC[C@H](O)[C@@]4(C)CC/C=C(C)\C)(C)[C@@]4([H])CC1) [doi:10.1021/jacs.2c11170]

References: doi:10.1021/jacs.2c11170